3alpha-hydroxy-3,5-dihydromonacolin L acid (cpd34340) in ModelSEED biochemistry

formula C19H31O5, charge -1, mass 339.451; SMILES C[C@@H]1CC[C@H]2C(=C[C@@H](O)[C@H](C)[C@@H]2CC[C@@H](O)C[C@@H](O)CC(=O)[O-])C1; InChIKey MRKCPMGQBNMKTA-GBRHIFDWSA-M

Synonyms: (3R,5R)-3,5-dihydroxy-7-[(1R,2R,3S,6R,8aR)-3-hydroxy-2,6-dimethyl-1,2,3,5,6,7,8,8a-octahydronaphthalen-1-yl]heptanoate; 3alpha-hydroxy-3,5-dihydromonacolin L carboxylate

MetaCyc CPD-16906; ChEBI 79036

Formed in:
- H2O + 3alpha-hydroxy-3,5-dihydromonacolin L lactone => H+ + 3alpha-hydroxy-3,5-dihydromonacolin L acid (rxn43855)
- O2 + Reduced flavin + dihydromonacolin L acid <=> H2O + H+ + Flavin + 3alpha-hydroxy-3,5-dihydromonacolin L acid (rxn47142)
- O2 + dihydromonacolin L acid + reduced [NADPH--hemoprotein reductase] <=> H2O + H+ + 3alpha-hydroxy-3,5-dihydromonacolin L acid + oxidized [NADPH--hemoprotein reductase] (rxn48740)
Consumed in:
- 3alpha-hydroxy-3,5-dihydromonacolin L acid => H2O + monacolin L acid (rxn40814)